CTLA-4 pathway inhibition
The Future of Immunotherapy in the Treatment of Small Cell Lung Cancer. Leora Horn, et al. Oncologist. 2016 Aug;21(8):910-921. PMC4978554, F1

CTLA-4 pathway inhibition. The antitumor immune response is initiated by the uptake and processing of tumor protein antigens by APCs, which subsequently activate T cells. T-cell activation requires two steps: first, the presentation of antigenic peptides on the surface of APCs in conjunction with MHC molecules to naïve T cells expressing the appropriate TCR, and second, costimulatory interaction between the CD80/CD86 ligands on APCs and the CD28 receptor on T cells (A). Expressed on the surface of T cells after activation, CTLA-4 delivers an inhibitory signal to the T cell by outcompeting the CD28 receptor for binding to CD80/CD86 (B). CTLA-4 blockade may remove this inhibitory signal and stimulate antitumor immunity (C).Abbreviations: APC, antigen-presenting cell; CTLA-4, cytotoxic T-lymphocyte antigen-4; MHC, major histocompatibility complex; TCR, T-cell receptor.

Text mining of the figure suggests these Homo sapiens genes: CD28, CD80, CD86, APC
